RHEA:35111: 2,5-didehydrogluconate reductase (2-dehydro-L-gulonate-forming)

Enzyme classification: EC 1.1.1.346, 2,5-didehydrogluconate reductase (2-dehydro-L-gulonate-forming)
Equation: 2-dehydro-L-idonate + NADP(+) = 2,5-didehydro-D-gluconate + NADPH + H(+)
Left side:
- 2-dehydro-L-idonate: CHEBI:36602; formula C6H9O7, charge -1; SMILES O=C([O-])C(=O)[C@@H](O)[C@H](O)[C@@H](O)CO
- NADP(+) [NADP(3−)]: CHEBI:58349; formula C21H25N7O17P3, charge -3; SMILES NC(=O)c1ccc[n+]([C@@H]2O[C@H](COP(=O)([O-])OP(=O)([O-])OC[C@H]3O[C@@H](n4cnc5c(N)ncnc54)[C@H](OP(=O)([O-])[O-])[C@@H]3O)[C@@H](O)[C@H]2O)c1
Right side:
- 2,5-didehydro-D-gluconate: CHEBI:11449; formula C6H7O7, charge -1; SMILES O=C([O-])C(=O)[C@@H](O)[C@H](O)C(=O)CO
- NADPH [NADPH(4−)]: CHEBI:57783; formula C21H26N7O17P3, charge -4; SMILES NC(=O)C1=CN([C@@H]2O[C@H](COP(=O)([O-])OP(=O)([O-])OC[C@H]3O[C@@H](n4cnc5c(N)ncnc54)[C@H](OP(=O)([O-])[O-])[C@@H]3O)[C@@H](O)[C@H]2O)C=CC1
- H(+) [hydron]: CHEBI:15378; formula H, charge 1; SMILES [H+]
Reaction SMILES (left to right): O=C([O-])C(=O)[C@@H](O)[C@H](O)[C@@H](O)CO.NC(=O)C1=CC=C[N+]([C@@H]2O[C@H](COP(=O)([O-])OP(=O)([O-])OC[C@H]3O[C@@H](N4C=NC5=C4N=CN=C5N)[C@H](OP(=O)([O-])[O-])[C@@H]3O)[C@@H](O)[C@H]2O)=C1>>O=C([O-])C(=O)[C@@H](O)[C@H](O)C(=O)CO.NC(=O)C1=CN([C@@H]2O[C@H](COP(=O)([O-])OP(=O)([O-])OC[C@H]3O[C@@H](N4C=NC5=C4N=CN=C5N)[C@H](OP(=O)([O-])[O-])[C@@H]3O)[C@@H](O)[C@H]2O)C=CC1.[H+]
Status: approved, chemically balanced.

Enzymes curated in Swiss-Prot (3 proteins, 2 organisms):
- Escherichia coli (strain K12): dkgB, Methylglyoxal reductase DkgB (P30863; experimental; PMID:10427017); dkgA, Methylglyoxal reductase DkgA (Q46857; experimental; PMID:10427017)
- Corynebacterium sp. (strain ATCC 31090): dkgA, 2,5-diketo-D-gluconic acid reductase A (P06632)

Literature: PMID:10427017, PMID:9618487
